Regulated operon: ycnK
Species: Bacillus subtilis 168
Database: DBTBS 4.1

Genes
Genes Synonyms Direction Genome position Function COG ID
ycnK
- 448461..449033 COG1349KG

Operon evidence: Genome analysis
Reference: Hamon MA, et al. (2004)

Promoters

Binding factor Regulation Location Absolute position Binding seq.(cis-element) Experimental evidence
AbrB Negative ND ND ND Hamon MA, et al. (2004): AR RT-PCR

Terminator

No Data
